MNXR170462: reaction in the MetaNetX namespace

Reaction: 2-(9Z-octadecenoyl)-sn-glycero-3-phosphoethanolamine + N,1,2-tri-(9Z-octadecenoyl)-sn-glycero-3-phosphoethanolamine + H(+) = 2 1,2-di-(9Z-octadecenoyl)-sn-glycero-3-phosphoethanolamine
Mass and charge balanced.
Compounds:
- 2-(9Z-octadecenoyl)-sn-glycero-3-phosphoethanolamine (MNXM1369649; chebi:76088), C23H46NO7P, charge 0, SMILES CCCCCCCC/C=C\CCCCCCCC(=O)O[C@H](CO)COP(=O)([O-])OCC[NH3+]
- N,1,2-tri-(9Z-octadecenoyl)-sn-glycero-3-phosphoethanolamine (MNXM146741; chebi:85291), C59H109NO9P, charge -1, SMILES CCCCCCCC/C=C\CCCCCCCC(=O)NCCOP(=O)([O-])OC[C@@H](COC(=O)CCCCCCC/C=C\CCCCCCCC)OC(=O)CCCCCCC/C=C\CCCCCCCC
- H(+) (MNXM1; mnx:PROTON), H, charge 1, SMILES [H+]
- 1,2-di-(9Z-octadecenoyl)-sn-glycero-3-phosphoethanolamine (MNXM737425; chebi:74986), C41H78NO8P, charge 0, SMILES CCCCCCCC/C=C\CCCCCCCC(=O)OC[C@H](COP(=O)([O-])OCC[NH3+])OC(=O)CCCCCCC/C=C\CCCCCCCC

The same reaction in each source database:
- Rhea 55260: 2 1,2-di-(9Z-octadecenoyl)-sn-glycero-3-phosphoethanolamine = N,1,2-tri-(9Z-octadecenoyl)-sn-glycero-3-phosphoethanolamine + 2-(9Z-octadecenoyl)-sn-glycero-3-phosphoethanolamine + H(+)
